MNXR192964: mycothiol S-conjugate amidase

Reaction: 1-(mycothiol-S-yl)-N-demethyllincomycin + H2O = N-demethyllincomycin mercapturate + 1D-myo-inositol 2-amino-2-deoxy-alpha-D-glucopyranoside
Mass and charge balanced.
Compounds:
- 1-(mycothiol-S-yl)-N-demethyllincomycin (MNXM1132247; metacycM:CPD-22832), C33H59N4O18S, charge 1, SMILES CCC[C@H]1C[NH2+][C@H](C(=O)N[C@@H]([C@H]2O[C@H](SC[C@H](NC(C)=O)C(=O)N[C@H]3[C@@H](O[C@@H]4[C@H](O)[C@H](O)[C@@H](O)[C@H](O)[C@H]4O)O[C@H](CO)[C@@H](O)[C@@H]3O)[C@H](O)[C@@H](O)[C@H]2O)[C@@H](C)O)C1
- H2O (WATER; mnx:WATER), H2O, charge 0, SMILES [H]O[H]
- N-demethyllincomycin mercapturate (MNXM1132248; metacycM:CPD-22833), C21H37N3O9S, charge 0, SMILES CCC[C@H]1C[NH2+][C@H](C(=O)N[C@@H]([C@H]2O[C@H](SC[C@H](NC(C)=O)C(=O)[O-])[C@H](O)[C@@H](O)[C@H]2O)[C@@H](C)O)C1
- 1D-myo-inositol 2-amino-2-deoxy-alpha-D-glucopyranoside (MNXM727586; chebi:58886), C12H24NO10, charge 1, SMILES [NH3+][C@H]1[C@@H](O[C@@H]2[C@H](O)[C@H](O)[C@@H](O)[C@H](O)[C@H]2O)O[C@H](CO)[C@@H](O)[C@@H]1O
EC numbers: 3.5.1.115 (mycothiol S-conjugate amidase)

The same reaction in each source database:
- MetaCyc RXN-21214: 1-(mycothiol-S-yl)-N-demethyllincomycin + H2O => N-demethyllincomycin mercapturate + 1-(2-amino-2-deoxy-alpha-D-glucopyranosyl)-1D-myo-inositol
